JNK group
Homo sapiens, Phospho.ELM

Substrates and sites (5):
- MAPK8IP1 (mitogen-activated protein kinase 8 interacting protein 1): S15 ESGGLGGGAASPPAASPFLGL; S29 ASPFLGLHIASPPNFRLTHDI; S197 SWQDRVSRSSSPLKTGEQTPP; T205 SSSPLKTGEQTPPHEHICLSD; T284 RLEATEEIYLTPVQRPPDAAE; S341 EEEEGFDCLSSPERAEPPGGG; S421 TVYDNCASVSSPYESAIGEEY; PMID 12756254
- BCL2L11 (BCL2 like 11): S104 SGYFSFDTDRSPAPMSCDKST; T116 APMSCDKSTQTPSPPCQAFNH; S118 MSCDKSTQTPSPPCQAFNHYL; PMID 12591950
- ELK3 (ETS transcription factor ELK3): S357 LSSIHFWSSLSPVAPLSPARL; PMID 11042694
- NR3C1 (nuclear receptor subfamily 3 group C member 1): S226 DLLIDENCLLSPLAGEDDSFL; PMID 12351702
- HSF1 (heat shock transcription factor 1): S363 GHTDTEGRPPSPPPTSTPEKC; PMID 10747973
